Molecular mechanism of autophagy and its role in cell death and survival
Harnessing the cell death pathway for targeted cancer treatment. Christina K Speirs, et al. Am J Cancer Res. 2011;1(1):43-61. PMC3180107, F2

The molecular mechanism of autophagy and its role in cell death and survival. Autophagy is mediated through mTOR- and Beclin-1-dependent pathways. The effects of autophagy on cell death are highlighted in blue and the effect of autophagy on cell survival is highlighted in red. Synthetic inhibitors are highlighted in yellow. Auto-phagosomes are highlighted in blue. Abbreviations: AKT, protein kinase B; BAD, Bcl-xL/Bcl-2-associated death promoter; BCL-2, B-cell leukemia/lymphoma 2; BCL-XL, B-cell leukemia/lymphoma XL; BIF1, Endophilin B1; FIP200, focal adhesion kinase family-interacting protein of 200 kD; IL-3, interleukin 3; IL-3R, interleukin 3 receptor; IKK, I kappa beta kinase; JNK1, jun NH2-terminal kinase 1;MTOR, mammalian target of rapamycin; NFkB, nuclear factor kappa beta; PI3K, phosphoinositide 3-kinase; TNFa, tumor necrosis factor a; TRAIL-RI, TNF-related apoptosis-inducing ligand receptor 1; TRAIL-R2, TNF-related apoptosis-inducing ligand receptor 1; ULK1, unc-51-like kinase 1; UVRAG, UV radiation resistance-associated gene protein.

Candidate Homo sapiens genes, from OCR of the figure and alias matching: UVRAG, BAD, ATG13, MTOR
